YY1 as a key regulator of cell death pathways in tumor drug resistance
Yin Yang 1 (YY1) as a Central Node in Drug Resistance Pathways: Potential for Combination Strategies in Cancer Therapy. Zhiyan Li, et al. Biomolecules. 2025 Aug;15(8). PMC12383853, F2

YY1 as a key regulator of cell death pathways in tumor drug resistance. YY1 promotes tumor cell survival and drug resistance through multifaceted anti-apoptotic mechanisms, including engagement in the NF-κB/SNAIl/YY1/RAF regulatory loop, upregulation of MCL-1 alongside inhibition of caspases-3, -7, and -9, and suppression of the death receptor pathway via p53/YY1-mediated downregulation of DR5 and direct inhibition of FAS expression. Additionally, YY1 inhibits BIM by forming a complex with the NF-κB subunit RELA, confers resistance to ferroptosis by inhibiting the PPARs-ACSL1/4 signaling axis and upregulating TRIM34 and amplifies EGFR signaling through YY1-mediated inhibition of SNX1 under nutrient stress. Collectively, these mechanisms enable YY1 to drive therapeutic resistance by robustly promoting anti-apoptotic responses in tumor cells. Arrows are used to show activation; arrows terminated with a bar represent inhibition

Candidate Homo sapiens genes, from OCR of the figure and alias matching: EGFR, SNX1, YY1, CRNDE, ACSL4, ACSL1, FAS, TNF, FADD, CRHR2, UCN2, SLC7A11, TRIM34, RELA, CXCR4
